UMP biosynthesis via salvage pathway in Haemophilus influenzae (strain 86-028NP)

Class: Pyrimidine metabolism

Sub-pathway: UMP from uracil
Step 1 of 1: Uracil phosphoribosyltransferase, gene upp (NTHI1940), UniProt Q4QJV5, EC 2.4.2.9
  UMP + diphosphate = 5-phospho-alpha-D-ribose 1-diphosphate + uracil [RHEA:13017]
  Cofactors: Mg(2+)
  Regulation: Allosterically activated by GTP.
  Function: Catalyzes the conversion of uracil and 5-phospho-alpha-D-ribose 1-diphosphate (PRPP) to UMP and diphosphate.
  Evidence for the pathway: by sequence model

Sub-pathway: UMP from uridine
Step 1 of 1: Uridine kinase, gene udk (NTHI0218), UniProt Q4QP55, EC 2.7.1.48
  uridine + ATP = UMP + ADP + H(+) [RHEA:16825]
  cytidine + ATP = CMP + ADP + H(+) [RHEA:24674]
  Location: Cytoplasm
  Evidence for the pathway: by sequence model
